SFXN2
Organism: Homo sapiens
Identifier: Q96NB2
Protein name: Sideroflexin-2

Regulation collected from pathway and interaction resources:
1. AR (Androgen receptor) regulates transcription of SFXN2 [HTRIdb; PMID 20610535]

Intercellular roles and location: intracellular, receptor, transmembrane